Automatic matches of the figure's words to Mus musculus gene names (unchecked): hs, H20, H2-S

Caption: Possible routes for entry of cysteamine into the brain and its metabolism to the potent anti-oxidant AECK-DD. Cysteamine–cysteine mixed disulfide is structurally similar to lysine and is predicted to cross the blood–brain barrier (BBB) on the lysine transporter. Once within the brain, the mixed disulfide is reduced to free cysteamine. A β-replacement reaction between serine (or cysteine) and cysteamine catalyzed by cystathionine β-synthase generates thialysine. Thialysine is a substrate of glutamine transaminase K (GTK). The α-keto analogue of thialysine generated by this reaction spontaneously cyclizes to a ketimine (AECK), which is either reduced in an enzyme-catalyzed reaction to 1,4-thiomorpholine-3-carboxylate or spontaneously decomposes to AECK decarboxylated dimer (AECK-DD). RSH can be cysteine, GSH or protein –SH. RSSR can be cystine, GSSG or disulfide linkages in proteins. The proposed metabolic pathway from thialysine to the heterocyclic compounds is based on work by Cavallini and colleagues [–].
Paper: Measurement of sulfur-containing compounds involved in the metabolism and transport of cysteamine and cystamine. Regional differences in cerebral metabolism. John T. Pinto, et al. J Chromatogr B Analyt Technol Biomed Life Sci. ;877(28):3434-3441. PMC2752955, F1
Pathway figure: Possible routes for entry of cysteamine into the brain and its metabolism to the potent anti-oxidant AECK-DD
